Esr1-Pit1 complex
Rattus norvegicus, CORUM

The authors report that estrogen may regulate the interaction between Pit-1 and ER-alpha proteins through diverse pathways depending on the pituitary cell types. The results also indicate that accessory factor(s) are involved in the synergistic interaction between Pit-1 and ER-alpha proteins and that synthesis of these factors is likely to be estrogen-induced.

Functions: regulation of RNA biosynthetic process; regulation of transcription, DNA-templated
Purification: coimmunoprecipitation
Reference: PMID 10809776

Subunits (2):
- Esr1 (estrogen receptor 1): Estrogen receptor 
- Pou1f1 (POU class 1 homeobox 1): Pituitary-specific positive transcription factor 1
